enabled by RGD1 Scer
Organism: Saccharomyces cerevisiae S288C
Type: Gene Ontology causal activity model

Activities:
1. activity of RGD1 [PMID 33508381]
   is causally upstream of or within step 2 (actin cytoskeleton organization) [PMID 33508381]

2. actin cytoskeleton organization
   part of: cellular response to heat (part of protein kinase C signaling) [PMID 33508381]

Gene products: RGD1